Hypothetical biosynthetic pathway of compound 1
Diterpenoids from Saliva plebeia R. Br. and Their Antioxidant and Anti-Inflammatory Activities. Bao-Bao Zhang, et al. Molecules. 2015 Aug;20(8):14879-14888. PMC6332173, S1

Text mining of the figure suggests these Mus musculus genes: oh, ci, Br
